Organism: Homo sapiens

Regulation collected from pathway and interaction resources:
- SRC (Proto-oncogene tyrosine-protein kinase Src) activates [this gene product] [Adhesome, Cui2007, DOMINO, HINT, HPRD, IntAct, Lit-BM-17, PhosphoPoint, REACH, SPIKE, Sparser, Wang; PMID 9819391, 16636290, 17474147, 24957964]
- ARF1 (ADP-ribosylation factor 1) inhibits [this gene product] [Adhesome, HINT, HPRD, SPIKE; PMID 11773070, 16223492, 16332543]
- HCK (Tyrosine-protein kinase HCK) acts on [this gene product] [DOMINO, HINT, HPRD, IntAct, Lit-BM-17, PhosphoPoint, SPIKE; PMID 16636290, 12029088, 17145710]
- PTK2 (Focal adhesion kinase 1) activates [this gene product] [Adhesome, Cui2007, HINT, HPRD, PhosphoPoint, Wang; PMID 12058076, 18786926]
- PTK2B (Protein-tyrosine kinase 2-beta) activates (majority of sources) or inhibits [this gene product] [Adhesome, HPRD, SIGNOR, Wang, iPTMnet, phosphoELM; PMID 12771146]
- Signalling regulators without a cited paper, each activates [this gene product]: AR [Cui2007, Wang]
- FOXP3 (Forkhead box protein P3) regulates transcription of [this gene product] [HTRIdb; PMID 20554955]
- hsa-miR-203a-3p targets the mRNA of [this gene product] [miRTarBase; PMID 24682952]
- Phosphorylation at Tyr323 by PTK2B [SIGNOR; PMID 12771146]
- Phosphorylation at Tyr767 by PTK2B [SIGNOR; PMID 12771146]
- Binding partners, no direction known: ABL1 [DOMINO, SPIKE; PMID 17474147]; CBL [HPRD, SPIKE; PMID 17255943]; CRK [DOMINO, HINT, IntAct, Lit-BM-17, SPIKE; PMID 17474147, 15719014, 33961781, 9819391, 19380743]; CTTN [Adhesome, DOMINO, HINT, IntAct, LMPID, Lit-BM-17, SPIKE, Wang; PMID 16636290, 15719014, 17255943, 12672817, 17893324]; EEF1A1 [Cui2007, Wang]; FYN [DOMINO, HINT, IntAct, Lit-BM-17, SPIKE; PMID 16636290, 17474147]; GRB2 [DOMINO, HINT, IntAct, Lit-BM-17, SPIKE; PMID 17474147, 21706016, 33961781, 20936779, 21988832, 19380743]; NCK1 [DOMINO, HINT, IntAct, Lit-BM-17, SPIKE; PMID 16636290, 17474147]; PACSIN2 [DOMINO, Lit-BM-17; PMID 16636290, 19041431]; PIK3R1 [DOMINO, SPIKE; PMID 17474147]; PLCG1 [DOMINO, InnateDB, IntAct, Lit-BM-17, SPIKE; PMID 17474147]; PXN [Adhesome, BioGRID, DOMINO, HINT, HPRD, Wang; PMID 12149250, 16636290]; REPS2 [Cui2007, HPRD, NetPath, Wang; PMID 12149250]; SH3KBP1 [Adhesome, CancerCellMap, Cui2007, ELM, HINT, HPRD, IntAct, NetPath, SPIKE, Wang; PMID 15090612, 17255943, 33961781, 15719014]

Intercellular roles and location: intracellular
NetPath pathways: Epidermal growth factor receptor (EGFR)

Target: ASAP1
Identifier: Q9ULH1
Protein name: Arf-GAP with SH3 domain, ANK repeat and PH domain-containing protein 1